Type: protein
Organism: Homo sapiens

Curated causal relations that act on it:
- ATM (Serine-protein kinase ATM) up-regulates the activity of [this protein] by phosphorylation at Ser135 (PCNAGTFsQPEKVYT).
  Evidence (PMID 35085551; Homo sapiens, HeLa cell): Taken together, we highlight the functional significance of the crosstalk between the kinetochore-oriented signal and double-strand break repair pathways via ATM phosphorylation of [this protein] on Ser135.
- BUB1 (Mitotic checkpoint serine/threonine-protein kinase BUB1) up-regulates the activity of [this protein] by relocalization.
  Evidence (PMID 11402067): Spindle checkpoint protein Bub1 is required for kinetochore localization of Mad1, Mad2, [this protein], and CENP-E, independently of its kinase activity

Regulated entity: BUB3
Identifier: O43684
Protein name: Mitotic checkpoint protein BUB3